METTL8
Organism: Homo sapiens
Identifier: Q9H825
Protein name: tRNA N(3)-cytidine methyltransferase METTL8, mitochondrial

Regulation collected from pathway and interaction resources:
- ATM (Serine-protein kinase ATM) acts on METTL8 [SPIKE; PMID 17525332]
- MYC (Myc proto-oncogene protein) activates METTL8 [SPIKE; PMID 17093053]
- AR (Androgen receptor) regulates transcription of METTL8 [HTRIdb; PMID 20610535]
- FOXP3 (Forkhead box protein P3) regulates transcription of METTL8 [HTRIdb; PMID 20554955]
- hsa-miR-208b-5p targets the mRNA of METTL8 [miRTarBase; PMID 35281804]

Intercellular roles and location: intracellular